Listeria monocytogenes 10403S: enzymatic reactions outside pathways, EC 4.2

Source: 10403s_RastCyc

Reactions:
- carbonic acid <=> H2O + CO2 (EC 4.2.1.1; CARBODEHYDRAT-RXN)
   enzyme: Carbonic anhydrase precursor (EC 4.2.1.1), encoded by LMRG_02786
- dihydroxyacetone phosphate <=> methylglyoxal + phosphate (EC 4.2.3.3; METHGLYSYN-RXN)
   enzyme: Methylglyoxal synthase (EC 4.2.3.3), encoded by LMRG_01053
- bicarbonate + H+ <=> CO2 + H2O (EC 4.2.1.1; RXN0-5224)
   enzyme: Carbonic anhydrase precursor (EC 4.2.1.1), encoded by LMRG_02786
- (1S,2R)-1-C-(indol-3-yl)glycerol 3-phosphate + L-serine <=> L-tryptophan + H2O + D-glyceraldehyde 3-phosphate (EC 4.2.1.20; TRYPSYN-RXN)
   enzyme: Tryptophan synthase alpha chain (EC 4.2.1.20), encoded by LMRG_01339
   enzyme: Tryptophan synthase beta chain (EC 4.2.1.20), encoded by LMRG_01338
- D-ribose 5-phosphate + uracil <=> H2O + pseudouridine 5'-phosphate (EC 4.2.1.70; PSEUDOURIDYLATE-SYNTHASE-RXN)
   enzyme: FIG002716: Ribosomal small subunit pseudouridine synthase A (EC 4.2.1.70), encoded by LMRG_01501
   enzyme: tRNA pseudouridine synthase B (EC 4.2.1.70) ## tRNA Psi55, encoded by LMRG_00778
   enzyme: FIG001949: Ribosomal large subunit pseudouridine synthase B (EC 4.2.1.70) ## LSU Psi2605, encoded by LMRG_01096
   enzyme: FIG000093: tRNA pseudouridine synthase A (EC 4.2.1.70), encoded by LMRG_02142
   enzyme: FIG000124: Ribosomal large subunit pseudouridine synthase D (EC 4.2.1.70), encoded by LMRG_00990
- a DNA containing an apurinic/apyrimidinic site <=> a 5'-phosphopolynucleotide + a 3'-terminal unsaturated sugar (EC 4.2.99.18; 4.2.99.18-RXN)
   enzyme: Endonuclease III (EC 4.2.99.18), encoded by LMRG_01041
- a damaged DNA pyrimidine <=> a DNA containing an apyrimidinic site (EC 4.2.99.18; RXN0-2601)
   enzyme: Endonuclease III (EC 4.2.99.18), encoded by LMRG_01041
